ARAF (v-raf murine sarcoma 3611 viral oncogene homolog)
Signalling relations curated in SPIKE. Organism: Homo sapiens.

Member of: RAF (family)
Downstream: ARAF activates (+) MAP2K2 by phosphorylation [Junttila 2008, PMID 18039929]
Downstream: ARAF activates (+) MAPK1 by phosphorylation [Junttila 2008, PMID 18039929]
Downstream: ARAF activates (+) MAP2K1 by phosphorylation [Wu 1996, PMID 8621729] [Junttila 2008, PMID 18039929]
Interacts with: COPS3 (IP) [PMID 12620389, 16189514]; CSN3 (Y2H) [PMID 12620389]; CSNK2B (IP) [PMID 10094392, 16713569]; RABGGTB (Y2H) [PMID 12620389, 17145710]; TIMM50 (Y2H) [PMID 12620389]; CPS1 (Y2H) [PMID 17145710]; MYO18A (Y2H) [PMID 20936779]; YWHAE (Y2H) [PMID 20936779]; YWHAG (Y2H) [PMID 15324660, 17145710, 17353931]; YWHAZ (Y2H) [PMID 20936779]; HRAS (Y2H) [PMID 17145710]; NELFCD (IP) [PMID 12620389, 16189514]; RASSF7 (Y2H) [PMID 12620389]; TIMM44 (IP) [PMID 12620389, 16189514]; RRAS2 (Y2H) [PMID 12620389, 17145710]; CHD6 (Y2H) [PMID 20936779]; NUDT14 (Y2H) [PMID 12620389, 17145710]; MAP2K2 (IP) [PMID 11909642, 16189514]; PIK3R1 [PMID 10967104]; PKM (Y2H) [PMID 12620389, 17145710]; KLHL12 (IP) [PMID 16189514, 16713569]; SFN [PMID 15778465]; ASS1 (IP) [PMID 12620389, 16189514]; PRPF6 (Y2H) [PMID 12620389, 17145710]; PBK (IP) [PMID 12620389, 16189514]
Interacts with: EFEMP1 (IP) [PMID 12620389, 16713569]